TNFAIP3 (TNF alpha induced protein 3)
Homo sapiens, TRRUST v2

Content: regulatory links found by sentence-based text mining and checked by hand

Repressed targets (4):
- IRF7 (interferon regulatory factor 7): PMID 20392859
- JUN (Jun proto-oncogene, AP-1 transcription factor subunit): PMID 19124729
- NFKB1 (nuclear factor kappa B subunit 1): PMID 19124729, 24039598
- RELA (RELA proto-oncogene, NF-kB subunit): PMID 19124729, 24039598

Targets, direction not stated (1):
- SATB1 (SATB homeobox 1): PMID 24039598
